Zar1l (MGI:MGI:3690051)
GO-CAM causal activity model. Organism: Mus musculus.

Annotated activities:
- Zar1l has protein binding [physical interaction: PMID 20014101]
Other statements:
- Zar1l (located in cytoplasm (part of primary oocyte)) [direct assay: PMID 20014101]